Organism: Homo sapiens

Regulation collected from pathway and interaction resources:
1. RAB5A (Ras-related protein Rab-5A) activates [this gene product] [SIGNOR; PMID 30021164]
2. Binding partners, no direction known: CCDC22 [HINT, IntAct; PMID 23563313, 26496610, 33961781, 35271311, 37172566, 38459129]; CCDC93 [HINT, IntAct; PMID 25355947, 26496610, 33961781, 35271311, 37172566, 38459129]; COMMD1 [HINT, HPRD, IntAct, SPIKE; PMID 15799966, 33961781, 35271311, 37172566]; COMMD10 [HINT, HuRI, IntAct; PMID 33961781, 37172566, 38459129, 32296183]

Intercellular roles and location: intracellular

Target: COMMD5
Identifier: Q9GZQ3
Protein name: COMM domain-containing protein 5